Acetylthiocholine
Cherax destructor, Comparative Toxicogenomics Database, MeSH D000122

Effects on cell and tissue processes:
- [[Chlorpyrifos results in increased negative regulation of hydrolase activity] which results in decreased cholinesterase activity] which results in decreased hydrolysis of Acetylthiocholine, in Nervous System (PMID 28554137)
- [[Malathion results in increased negative regulation of hydrolase activity] which results in decreased cholinesterase activity] which results in decreased hydrolysis of Acetylthiocholine, in Nervous System (PMID 28554137)
- [[Methomyl results in increased negative regulation of hydrolase activity] which results in decreased cholinesterase activity] which results in decreased hydrolysis of Acetylthiocholine, in Nervous System (PMID 28554137)
